MNXR191784: reaction in the MetaNetX namespace

Reaction: D-ribulose 5-phosphate = 1-deoxy-D-xylulose 5-phosphate
Not balanced or not checked.
Compounds:
- D-ribulose 5-phosphate (MNXM145; chebi:58121), C5H9O8P, charge -2, SMILES O=C(CO)[C@H](O)[C@H](O)COP(=O)([O-])[O-]
- 1-deoxy-D-xylulose 5-phosphate (MNXM622; chebi:57792), C5H9O7P, charge -2, SMILES CC(=O)[C@@H](O)[C@H](O)COP(=O)([O-])[O-]
EC numbers: 1.17.1

The same reaction in each source database:
- MetaCyc RXN0-7141: 1-deoxy-D-xylulose 5-phosphate <= D-ribulose 5-phosphate
